HDAC6 (histone deacetylase 6)
Homo sapiens, CollecTRI2

Regulator class: candidate transcription cofactor
Content: signed links from curated resources and from text mining of abstracts (ExTRI2); counts in brackets are statements of an increase or a decrease

Activated targets (122):
- PTPN1 (protein tyrosine phosphatase non-receptor type 1): ExTRI2; PMID 29278704
- CYBA (cytochrome b-245 alpha chain): ExTRI2; PMID 28499252
- BCL2 (BCL2 apoptosis regulator): ExTRI2 (5 up, 3 down); PMID 22734125, 29054408, 35104487, 22932141, 22994762, 25774669, 37138816, 29632491
- CCN2 (cellular communication network factor 2): ExTRI2; PMID 34526901
- UCP1 (uncoupling protein 1): ExTRI2 (4 up, 0 down); PMID 29890133
- NPEPPS (aminopeptidase puromycin sensitive): ExTRI2; PMID 19855091
- E2F3 (E2F transcription factor 3): ExTRI2; PMID 35485292
- PTTG1 (PTTG1 regulator of sister chromatid separation, securin): ExTRI2; PMID 35296577
- NPY (neuropeptide Y): ExTRI2; PMID 31778773
- NANOG (Nanog homeobox): ExTRI2 (2 up, 0 down); PMID 30444165, 30804456
- MMP1 (matrix metallopeptidase 1): ExTRI2; PMID 34225810
- CYP1A1 (cytochrome P450 family 1 subfamily A member 1): ExTRI2; PMID 19158084
- HAVCR1 (hepatitis A virus cellular receptor 1): ExTRI2; PMID 29358506
- ICAM1 (intercellular adhesion molecule 1): ExTRI2 (2 up, 0 down); PMID 23632129
- TRIM22 (tripartite motif containing 22): ExTRI2; PMID 23729439
- EZR (ezrin): ExTRI2; PMID 29966970
- CXCL8 (C-X-C motif chemokine ligand 8): ExTRI2 (4 up, 0 down); PMID 30273544, 26031809, 34225810
- TERT (telomerase reverse transcriptase): ExTRI2; PMID 32328646
- HSPA5 (heat shock protein family A (Hsp70) member 5): ExTRI2; PMID 31520735
- CCND1 (cyclin D1): ExTRI2 (3 up, 1 down); PMID 22967444, 32027260, 35096835, 30664664, 29423038
- CREM (cAMP responsive element modulator): ExTRI2; PMID 27900262
- POU5F1 (POU class 5 homeobox 1): ExTRI2; PMID 30444165
- SOX2 (SRY-box transcription factor 2): ExTRI2; PMID 30444165
- HSPB2 (heat shock protein family B (small) member 2): ExTRI2; PMID 23010497
- STAT3 (signal transducer and activator of transcription 3): ExTRI2 (4 up, 0 down); PMID 30339829, 34526901, 37992541, 32862739
- CHEK1 (checkpoint kinase 1): ExTRI2; PMID 33020410, 34584069
- IL27 (interleukin 27): ExTRI2; PMID 34234781
- CS (citrate synthase): ExTRI2; PMID 22504143
- WNT1 (Wnt family member 1): ExTRI2; PMID 32862739
- MYCN (MYCN proto-oncogene, bHLH transcription factor): ExTRI2; PMID 38176167
- ABL1 (ABL proto-oncogene 1, non-receptor tyrosine kinase): ExTRI2 (4 up, 0 down); PMID 15937340, 18591380, 35674911
- TGFB1 (transforming growth factor beta 1): ExTRI2; PMID 36402791
- GDI2 (GDP dissociation inhibitor 2): ExTRI2; PMID 35216078
- MET (MET proto-oncogene, receptor tyrosine kinase): ExTRI2; PMID 35188360
- CYBB (cytochrome b-245 beta chain): ExTRI2; PMID 28499252
- HIF1A (hypoxia inducible factor 1 subunit alpha): ExTRI2 (7 up, 1 down); PMID 38154967, 26086159, 32178737, 28116619, 26765925, 16951198, 37398019
- MEFV (MEFV innate immunity regulator, pyrin): ExTRI2 (2 up, 0 down); PMID 32943500
- HNF4A (hepatocyte nuclear factor 4 alpha): ExTRI2; PMID 32705446
- NOTCH3 (notch receptor 3): ExTRI2; PMID 29643474
- CYLD (CYLD lysine 63 deubiquitinase): ExTRI2; PMID 21076528
- BRCA1 (BRCA1 DNA repair associated): ExTRI2; PMID 30664664
- IL1B (interleukin 1 beta): ExTRI2 (7 up, 0 down); PMID 27208785, 32712153, 31255993, 34517693, 35717839, 37481141, 30910594
- TYMS (thymidylate synthetase): ExTRI2; PMID 28222070
- CXCL10 (C-X-C motif chemokine ligand 10): ExTRI2 (2 up, 0 down); PMID 26031809, 34225810
- IRS1 (insulin receptor substrate 1): ExTRI2; PMID 35842608
- STAT1 (signal transducer and activator of transcription 1): ExTRI2; PMID 32973784
- ATXN3 (ataxin 3): ExTRI2; PMID 37460341
- PTK2B (protein tyrosine kinase 2 beta): ExTRI2 (2 up, 0 down); PMID 32427805, 32453021
- RIGI (RNA sensor RIG-I): ExTRI2 (2 up, 0 down); PMID 27372014
- NOTCH1 (notch receptor 1): ExTRI2; PMID 27499032
- CDK4 (cyclin dependent kinase 4): ExTRI2 (2 up, 1 down); PMID 32027260, 30664664, 25946558
- TBK1 (TANK binding kinase 1): ExTRI2 (2 up, 0 down); PMID 32849638
- INF2 (inverted formin 2): ExTRI2; PMID 30962575
- IFNB1 (interferon beta 1): ExTRI2; PMID 16581785
- SNAI1 (snail family transcriptional repressor 1): ExTRI2; PMID 34526901
- FOSL1 (FOS like 1, AP-1 transcription factor subunit): ExTRI2; PMID 30804456
- PANX1 (pannexin 1): ExTRI2 (4 up, 0 down); PMID 34301959
- HSPB1 (heat shock protein family B (small) member 1): ExTRI2 (3 up, 0 down); PMID 25298398, 28105056, 22074808
- TLN1 (talin 1): ExTRI2; PMID 35216078
- CD274 (CD274 molecule): ExTRI2 (5 up, 0 down); PMID 33281975, 37992541, 30176876, 34517693, 33329575, 37244230
- PKD2 (polycystin 2, transient receptor potential cation channel): ExTRI2; PMID 34486178
- CTSK (cathepsin K): ExTRI2; PMID 30463548
- MYL2 (myosin light chain 2): ExTRI2; PMID 21531207
- MYC (MYC proto-oncogene, bHLH transcription factor): ExTRI2 (8 up, 0 down); PMID 18356165, 30224636, 34910997, 22049059, 36068335, 29423038, 20493879, 30318510 and 1 more
- NCF1 (neutrophil cytosolic factor 1): ExTRI2; PMID 28499252
- PAK2 (p21 (RAC1) activated kinase 2): ExTRI2; PMID 34884932
- PDGFRA (platelet derived growth factor receptor alpha): ExTRI2; PMID 18602369
- MAP1LC3B (microtubule associated protein 1 light chain 3 beta): ExTRI2; PMID 19417138
- CCL2 (C-C motif chemokine ligand 2): ExTRI2 (2 up, 0 down); PMID 26031809, 34225810
- CASP1 (caspase 1): ExTRI2; PMID 30910594
- CDK2 (cyclin dependent kinase 2): ExTRI2; PMID 22967444
- POMC (proopiomelanocortin): ExTRI2; PMID 35296577
- GSK3B (glycogen synthase kinase 3 beta): ExTRI2; PMID 32849638, 33933071
- EGFR (epidermal growth factor receptor): ExTRI2 (11 up, 1 down); PMID 36334332, 18602369, 19329208, 23152903, 25111897, 31023529, 23507703, 20029029 and 4 more
- ANK3 (ankyrin 3): ExTRI2; PMID 34458961
- XIAP (X-linked inhibitor of apoptosis): ExTRI2; PMID 29222038
- SRSF2 (serine and arginine rich splicing factor 2): ExTRI2; PMID 21157427, 21555914
- VCAM1 (vascular cell adhesion molecule 1): ExTRI2 (2 up, 0 down); PMID 23632129
- WNT5A (Wnt family member 5A): ExTRI2 (2 up, 0 down); PMID 33933678
- PRDX2 (peroxiredoxin 2): ExTRI2; PMID 18606987, 35678235
- MMP3 (matrix metallopeptidase 3): ExTRI2; PMID 34225810
- EMILIN1 (elastin microfibril interfacer 1): ExTRI2; PMID 35216078
- SMAD3 (SMAD family member 3): ExTRI2 (2 up, 0 down); PMID 36402791, 23405166, 18499657
- BAK1 (BCL2 antagonist/killer 1): ExTRI2; PMID 29632491
- ESR1 (estrogen receptor 1): ExTRI2 (2 up, 0 down); PMID 21421902, 18316616
- NLRP3 (NLR family pyrin domain containing 3): ExTRI2 (6 up, 1 down); PMID 35910382, 32943500, 36519081, 33321327, 35330829, 34777380, 34860497
- NR3C1 (nuclear receptor subfamily 3 group C member 1): ExTRI2 (3 up, 3 down); PMID 15916966, 20018896, 25442004, 22490492, 22331421, 27100623, 16087666
- SSR4 (signal sequence receptor subunit 4): ExTRI2; PMID 30463548
- MIF (macrophage migration inhibitory factor): ExTRI2; PMID 22271573
- IFNA1 (interferon alpha 1): ExTRI2; PMID 21952047
- FLT1 (fms related receptor tyrosine kinase 1): ExTRI2; PMID 18211808
- MMP9 (matrix metallopeptidase 9): ExTRI2 (7 up, 2 down); PMID 32180962, 29278704, 35784347, 30463548, 30910594, 22967444, 31268348, 30546442
- MAPK8 (mitogen-activated protein kinase 8): ExTRI2 (2 up, 0 down); PMID 27208785, 26031809, 31390677
- HTT (huntingtin): ExTRI2; PMID 26300485
- OPRD1 (opioid receptor delta 1): ExTRI2; PMID 36096670
- CASP3 (caspase 3): ExTRI2 (5 up, 0 down); PMID 27419634, 28052874, 37138816, 29632491
- EP300 (EP300 lysine acetyltransferase): ExTRI2; PMID 26765925
- ACTA1 (actin alpha 1, skeletal muscle): ExTRI2 (2 up, 0 down); PMID 17610967, 34526901
- TSC2 (TSC complex subunit 2): ExTRI2 (2 up, 0 down); PMID 36823378
- MGMT (O-6-methylguanine-DNA methyltransferase): ExTRI2; PMID 31810938
- MAPK14 (mitogen-activated protein kinase 14): ExTRI2 (3 up, 1 down); PMID 27208785, 26031809, 23010497
- HSPA4 (heat shock protein family A (Hsp70) member 4): ExTRI2 (3 up, 0 down); PMID 23010497, 33460073, 25298398, 31520735
- RAD51 (RAD51 recombinase): ExTRI2; PMID 34584069
- ABO (ABO, alpha 1-3-N-acetylgalactosaminyltransferase and alpha 1-3-galactosyltransferase): ExTRI2 (2 up, 0 down); PMID 32427805, 32453021
- CYP1B1 (cytochrome P450 family 1 subfamily B member 1): ExTRI2; PMID 19158084
- MAPK1 (mitogen-activated protein kinase 1): ExTRI2 (11 up, 3 down); PMID 23770849, 29259132, 34280336, 27208785, 26031809, 36639650, 32027260, 18602369 and 1 more
- TGFBR1 (transforming growth factor beta receptor 1): ExTRI2; PMID 34526901
- FGFR3 (fibroblast growth factor receptor 3): ExTRI2 (5 up, 0 down); PMID 29423038, 28911208, 27506979
- FN1 (fibronectin 1): ExTRI2; PMID 34526901
- SGK1 (serum/glucocorticoid regulated kinase 1): ExTRI2; PMID 22331421
- ABCB1 (ATP binding cassette subfamily B member 1): ExTRI2; PMID 26126538, 30273544
- FLI1 (Fli-1 proto-oncogene, ETS transcription factor): ExTRI2; PMID 34345016
- AKT1 (AKT serine/threonine kinase 1): ExTRI2 (7 up, 2 down); PMID 19329208, 26507311, 27362804, 23507703, 32849638, 25060902, 28628306, 29048666 and 1 more
- IL6 (interleukin 6): ExTRI2 (9 up, 2 down); PMID 34054002, 27208785, 34732304, 32711562, 34225810, 20837465, 35954428, 31255993 and 3 more
- IL10 (interleukin 10): ExTRI2 (5 up, 5 down); PMID 29523311, 30085165, 24747960, 25108026, 34915156, 24632940, 32849638, 32661313 and 1 more
- IL13 (interleukin 13): ExTRI2; PMID 35732647
- KDR (kinase insert domain receptor): ExTRI2; PMID 18211808
- GLI1 (GLI family zinc finger 1): ExTRI2; PMID 25552369, 29222038
- TNF (tumor necrosis factor): ExTRI2 (9 up, 1 down); PMID 27208785, 36865233, 34732304, 31255993, 32711562, 26789595, 30910594
- LCN2 (lipocalin 2): ExTRI2 (2 up, 0 down); PMID 28052874, 29358506
- JAK2 (Janus kinase 2): ExTRI2; PMID 34526901, 9430485
- HSF1 (heat shock transcription factor 1): ExTRI2 (3 up, 0 down); PMID 21076528, 33171304, 25298398

Repressed targets (115):
- BECN1 (beclin 1): ExTRI2 (1 up, 1 down); PMID 22392728, 29358506
- LAMP2 (lysosome associated membrane protein 2): ExTRI2; PMID 33330506
- FOXP3 (forkhead box P3): ExTRI2 (0 up, 3 down); PMID 36581745, 35411233, 24174668, 34588978
- ADAMTS1 (ADAM metallopeptidase with thrombospondin type 1 motif 1): ExTRI2 (1 up, 1 down); PMID 19007777
- HTRA1 (HtrA serine peptidase 1): ExTRI2 (0 up, 2 down); PMID 36861143
- RELA (RELA proto-oncogene, NF-kB subunit): ExTRI2; PMID 29038521
- PAX7 (paired box 7): ExTRI2; PMID 25662604
- FMOD (fibromodulin): ExTRI2; PMID 31824307
- KL (klotho): ExTRI2 (0 up, 2 down); PMID 37429230
- MMP2 (matrix metallopeptidase 2): ExTRI2 (1 up, 2 down); PMID 35784347, 26388610
- GRHL3 (grainyhead like transcription factor 3): ExTRI2; PMID 29807609
- MIR100HG (mir-100-let-7a-2-mir-125b-1 cluster host gene): ExTRI2 (0 up, 2 down); PMID 35247921
- BCL9 (BCL9 transcription coactivator): ExTRI2; PMID 32869873
- CTNNB1 (catenin beta 1): ExTRI2 (2 up, 3 down); PMID 27190059, 23727580, 32862739, 27959772, 30546442
- CXCL13 (C-X-C motif chemokine ligand 13): ExTRI2; PMID 34588978
- DDIT3 (DNA damage inducible transcript 3): ExTRI2 (1 up, 1 down); PMID 25422130, 28103535
- HSPA1A (heat shock protein family A (Hsp70) member 1A): ExTRI2; PMID 31900865
- KCNH2 (potassium voltage-gated channel subfamily H member 2): ExTRI2 (2 up, 1 down); PMID 29355491, 35840042
- CTTN (cortactin): ExTRI2 (0 up, 3 down); PMID 17643370, 26112958, 33171304, 33375626, 26246421, 27959772, 37797307, 35110592 and 6 more
- MAPT (microtubule associated protein tau): ExTRI2 (1 up, 3 down); PMID 26083267, 22492994, 23912309, 33237772, 28760828, 33139698, 36387280, 26198811 and 3 more
- MOB1A (MOB kinase activator 1A): ExTRI2; PMID 35349706
- TARDBP (TAR DNA binding protein): ExTRI2 (0 up, 5 down); PMID 33694180, 19910924, 33282865
- KCNN3 (potassium calcium-activated channel subfamily N member 3): ExTRI2; PMID 35044858
- RUNX2 (RUNX family transcription factor 2): ExTRI2 (1 up, 4 down); PMID 31395086, 34454588, 35922041
- SRF (serum response factor): ExTRI2; PMID 30623138
- MIR199A2 (microRNA 199a-2): ExTRI2 (0 up, 4 down); PMID 27573019
- HSP90AA1 (heat shock protein 90 alpha family class A member 1): ExTRI2 (1 up, 6 down); PMID 21637290, 17938201, 34477503, 15916966, 26549368, 34530730, 29133060, 22504143 and 19 more
- JUN (Jun proto-oncogene, AP-1 transcription factor subunit): ExTRI2; PMID 31390677
- FGF2 (fibroblast growth factor 2): ExTRI2; PMID 31268348
- ATG7 (autophagy related 7): ExTRI2; PMID 29358506
- INSR (insulin receptor): ExTRI2; PMID 31264358
- CSN2 (casein beta): ExTRI2; PMID 30444165
- MAP1LC3A (microtubule associated protein 1 light chain 3 alpha): ExTRI2; PMID 33330506
- MS4A1 (membrane spanning 4-domains A1): ExTRI2 (0 up, 2 down); PMID 28830887, 32482755
- VIM (vimentin): ExTRI2 (1 up, 3 down); PMID 35163593, 37460341, 35096835, 30546442, 24474778
- GAP43 (growth associated protein 43): ExTRI2; PMID 31264264
- GJB1 (gap junction protein beta 1): ExTRI2; PMID 30268116
- HMOX1 (heme oxygenase 1): ExTRI2 (3 up, 1 down); PMID 23010497, 31255993, 31231583
- RPA1 (replication protein A1): ExTRI2; PMID 28854355
- TMEM100 (transmembrane protein 100): ExTRI2 (0 up, 3 down); PMID 34687431
- CDKN1A (cyclin dependent kinase inhibitor 1A): ExTRI2 (0 up, 6 down); PMID 26150340, 12391164, 32027260, 22967444, 23621219, 34958116
- SNCA (synuclein alpha): ExTRI2 (0 up, 2 down); PMID 34298079, 24866403, 33910280
- CHUK (component of inhibitor of nuclear factor kappa B kinase complex): ExTRI2; PMID 35188360
- BNIP3 (BCL2 interacting protein 3): ExTRI2 (2 up, 1 down); PMID 38043200
- CDH2 (cadherin 2): ExTRI2; PMID 30546442
- RBBP8 (RB binding protein 8, endonuclease): ExTRI2; PMID 23770684
- IL17A (interleukin 17A): ExTRI2 (0 up, 3 down); PMID 28382171
- MYD88 (MYD88 innate immune signal transduction adaptor): ExTRI2; PMID 20837465, 27733371
- SP7 (Sp7 transcription factor): ExTRI2; PMID 30463548
- TUBB3 (tubulin beta 3 class III): ExTRI2 (1 up, 1 down); PMID 26126538, 30444165
- MIR148B (microRNA 148b): ExTRI2 (0 up, 2 down); PMID 29966970
- ACTG2 (actin gamma 2, smooth muscle): ExTRI2; PMID 30623138
- CTH (cystathionine gamma-lyase): ExTRI2 (1 up, 1 down); PMID 28188215, 32755037
- TP53 (tumor protein p53): ExTRI2 (1 up, 4 down); PMID 23402884, 36127263, 28153791, 23618908, 28849080, 29255172
- CHAT (choline O-acetyltransferase): ExTRI2; PMID 31432127
- RPS6KB1 (ribosomal protein S6 kinase B1): ExTRI2; PMID 26507311
- CXCL3 (C-X-C motif chemokine ligand 3): ExTRI2 (1 up, 1 down); PMID 38176167, 31311988
- PROM1 (prominin 1): ExTRI2 (1 up, 1 down); PMID 23084749, 28452069
- PARP1 (poly(ADP-ribose) polymerase 1): ExTRI2; PMID 31865176
- IFT88 (intraflagellar transport 88): ExTRI2 (0 up, 2 down); PMID 32783763, 28586053
- FGF7 (fibroblast growth factor 7): ExTRI2; PMID 31268348
- THBS1 (thrombospondin 1): ExTRI2; PMID 30991448
- CDH1 (cadherin 1): ExTRI2 (1 up, 6 down); PMID 37460341, 30541610, 30910594, 22967444, 34526901, 23621219, 30546442, 29179471
- TUBA1B (tubulin alpha 1b): ExTRI2 (1 up, 13 down); PMID 27190059, 26083267, 12486003, 32774163, 20181727, 28586053, 29133060, 26549368 and 22 more
- EWSR1 (EWS RNA binding protein 1): ExTRI2; PMID 34345016
- NUP62 (nucleoporin 62): ExTRI2 (0 up, 3 down); PMID 29281743, 33330506
- STAT4 (signal transducer and activator of transcription 4): ExTRI2; PMID 35614130
- BAX (BCL2 associated X, apoptosis regulator): ExTRI2 (2 up, 4 down); PMID 29054408, 37138816, 22932141, 29632491, 25774669, 30636905, 30501695
- SOD1 (superoxide dismutase 1): ExTRI2 (0 up, 2 down); PMID 25720411, 29358506
- MAP2K7 (mitogen-activated protein kinase kinase 7): ExTRI2 (1 up, 2 down); PMID 31390677
- PDCD1 (programmed cell death 1): ExTRI2 (1 up, 1 down); PMID 30176876, 31539182, 37244230
- MIR27B (microRNA 27b): ExTRI2 (0 up, 3 down); PMID 29135973
- NOS2 (nitric oxide synthase 2): ExTRI2 (4 up, 1 down); PMID 32973784, 20837465
- CD44 (CD44 molecule (IN blood group)): ExTRI2; PMID 35096835
- CDKN2A (cyclin dependent kinase inhibitor 2A): ExTRI2; PMID 32027260
- HSPA1B (heat shock protein family A (Hsp70) member 1B): ExTRI2; PMID 31900865
- MST1 (macrophage stimulating 1): ExTRI2; PMID 26657153
- NFE2L2 (NFE2 like bZIP transcription factor 2): ExTRI2 (1 up, 2 down); PMID 31255993, 31231583, 23010497
- GJA1 (gap junction protein alpha 1): ExTRI2; PMID 34054002, 28507509
- BDNF (brain derived neurotrophic factor): ExTRI2 (0 up, 4 down); PMID 25972179, 35104487, 31913348, 30341248, 23916482
- PCNA (proliferating cell nuclear antigen): ExTRI2 (0 up, 2 down); PMID 37460341, 35096835, 34526901
- KRT32 (keratin 32): ExTRI2 (0 up, 2 down); PMID 12372765
- RAD23B (RAD23 nucleotide excision repair protein B): ExTRI2 (0 up, 3 down); PMID 23703321, 29876933
- MDH1 (malate dehydrogenase 1): ExTRI2; PMID 35678904
- HOXC12 (homeobox C12): ExTRI2; PMID 24955524
- ZEB1 (zinc finger E-box binding homeobox 1): ExTRI2; PMID 35096835
- MTOR (mechanistic target of rapamycin kinase): ExTRI2 (0 up, 4 down); PMID 34052832, 28811599, 26507311
- EDN1 (endothelin 1): ExTRI2 (1 up, 1 down); PMID 27573019
- CHD1L (chromodomain helicase DNA binding protein 1 like): ExTRI2; PMID 32869873
- TXNIP (thioredoxin interacting protein): ExTRI2; PMID 20680488
- VEGFA (vascular endothelial growth factor A): ExTRI2 (2 up, 4 down); PMID 32862739, 34307380, 26086159
- RAB22A (RAB22A, member RAS oncogene family): ExTRI2; PMID 32685017
- RHOB (ras homolog family member B): ExTRI2 (0 up, 2 down); PMID 26206775
- IGF1R (insulin like growth factor 1 receptor): ExTRI2; PMID 35921893
- MSH2 (mutS homolog 2): ExTRI2; PMID 24882211, 33020410
- PTEN (phosphatase and tensin homolog): ExTRI2 (2 up, 2 down); PMID 30352240, 34910997, 26279303, 29048666
- FGF21 (fibroblast growth factor 21): ExTRI2 (0 up, 3 down); PMID 26790818, 36607630
- CDKN1B (cyclin dependent kinase inhibitor 1B): ExTRI2 (0 up, 2 down); PMID 27562218
- ACTB (actin beta): ExTRI2; PMID 30444165
- SPP1 (secreted phosphoprotein 1): ExTRI2; PMID 30463548
- CFLAR (CASP8 and FADD like apoptosis regulator): ExTRI2; PMID 23167276
- PHB1 (prohibitin 1): ExTRI2 (0 up, 2 down); PMID 32221047
- PACS1 (phosphofurin acidic cluster sorting protein 1): ExTRI2; PMID 37848409
- TFEB (transcription factor EB): ExTRI2; PMID 29449811
- MFN2 (mitofusin 2): ExTRI2 (0 up, 2 down); PMID 26210454
- PKM (pyruvate kinase M1/2): ExTRI2; PMID 35250553, 33863392, 36810109
- BGLAP (bone gamma-carboxyglutamate protein): ExTRI2; PMID 27901049
- ERBB2 (erb-b2 receptor tyrosine kinase 2): ExTRI2 (1 up, 1 down); PMID 18644987, 23507703
- CD38 (CD38 molecule): ExTRI2 (2 up, 2 down); PMID 30474853, 34845317, 32350373
- AR (androgen receptor): ExTRI2 (1 up, 1 down); PMID 29180246, 27717544, 18852123, 19805354, 23507703, 19855091
- RAF1 (Raf-1 proto-oncogene, serine/threonine kinase): ExTRI2 (1 up, 1 down); PMID 18591380, 15937340
- SIGMAR1 (sigma receptor chaperone 1): ExTRI2; PMID 32653342
- SLCO1A2 (solute carrier organic anion transporter family member 1A2): ExTRI2 (2 up, 1 down); PMID 34823432
- SSTR3 (somatostatin receptor 3): ExTRI2; PMID 31778773
- AKAP12 (A-kinase anchoring protein 12): ExTRI2 (0 up, 2 down); PMID 36122629

Targets with no sign in the literature, given a positive sign by the database's default rules (48):
- ADCY3 (adenylate cyclase 3): ExTRI2; PMID 28887310
- ANO1 (anoctamin 1): ExTRI2; PMID 25232193
- AURKA (aurora kinase A): ExTRI2; PMID 33404279
- DAPK1 (death associated protein kinase 1): ExTRI2; PMID 22096027
- DDX19A (DEAD-box helicase 19A): ExTRI2; PMID 33201472
- DDX3X (DEAD-box helicase 3 X-linked): ExTRI2; PMID 33201472, 30531905
- DNAJA1 (DnaJ heat shock protein family (Hsp40) member A1): ExTRI2; PMID 25311840
- EIF4EBP1 (eukaryotic translation initiation factor 4E binding protein 1): ExTRI2; PMID 30444165
- ESRRA (estrogen related receptor alpha): ExTRI2; PMID 34524571
- FOXO1 (forkhead box O1): ExTRI2; PMID 31539182
- GFAP (glial fibrillary acidic protein): ExTRI2; PMID 23634874
- GJA5 (gap junction protein alpha 5): ExTRI2; PMID 34054002
- GLI2 (GLI family zinc finger 2): ExTRI2; PMID 25552369
- GLI3 (GLI family zinc finger 3): ExTRI2; PMID 25552369
- GNRH1 (gonadotropin releasing hormone 1): ExTRI2; PMID 25873389
- HDAC11 (histone deacetylase 11): ExTRI2; PMID 35345359
- HDAC7 (histone deacetylase 7): ExTRI2; PMID 35345359
- HDAC8 (histone deacetylase 8): ExTRI2; PMID 35345359
- HDAC9 (histone deacetylase 9): ExTRI2; PMID 35345359
- HSPA8 (heat shock protein family A (Hsp70) member 8): ExTRI2; PMID 25311840
- IGFBP3 (insulin like growth factor binding protein 3): ExTRI2; PMID 20855290
- IRF1 (interferon regulatory factor 1): ExTRI2; PMID 32973784
- MIR433 (microRNA 433): ExTRI2; PMID 29406621
- MLH1 (mutL homolog 1): ExTRI2; PMID 30770470
- MME (membrane metalloendopeptidase): ExTRI2; PMID 37878051
- MSTN (myostatin): ExTRI2; PMID 34725961
- MYH9 (myosin heavy chain 9): ExTRI2; PMID 25311840
- NOD2 (nucleotide binding oligomerization domain containing 2): ExTRI2; PMID 36226351
- NOS3 (nitric oxide synthase 3): ExTRI2; PMID 31719145
- NQO1 (NAD(P)H quinone dehydrogenase 1): ExTRI2; PMID 36408211
- NR3C2 (nuclear receptor subfamily 3 group C member 2): ExTRI2; PMID 27100623
- PRDX1 (peroxiredoxin 1): ExTRI2; PMID 30046381, 18606987, 29048427, 38104368
- PRMT5 (protein arginine methyltransferase 5): ExTRI2; PMID 34314149
- PTCH1 (patched 1): ExTRI2; PMID 25552369
- PTGS2 (prostaglandin-endoperoxide synthase 2): ExTRI2; PMID 29980788
- PTPN11 (protein tyrosine phosphatase non-receptor type 11): ExTRI2; PMID 23770849
- PXN (paxillin): ExTRI2; PMID 25070956
- RPS6 (ribosomal protein S6): ExTRI2; PMID 30444165
- SIRT1 (sirtuin 1): ExTRI2; PMID 34588978
- SLTM (SAFB like transcription modulator): ExTRI2; PMID 29135973
- SNW1 (SNW domain containing 1): ExTRI2; PMID 37759454
- STAT5A (signal transducer and activator of transcription 5A): ExTRI2; PMID 27358110
- TLR4 (toll like receptor 4): ExTRI2; PMID 31255993
- TRIM21 (tripartite motif containing 21): ExTRI2; PMID 32796032
- TRIM50 (tripartite motif containing 50): ExTRI2; PMID 24308962
- TSPO (translocator protein): ExTRI2; PMID 33216461
- TTN (titin): ExTRI2; PMID 35575093
- YWHAZ (tyrosine 3-monooxygenase/tryptophan 5-monooxygenase activation protein zeta): ExTRI2; PMID 36578217
